Pathway figure: Diverse E3 ligases participate in the modulation of multiple signaling pathways via the ubiquitination process, playing crucial roles in either immunological activation or immune evasion through specific mechanisms
Paper: Ubiquitination in hepatocellular carcinoma immunity. Jianan Zhao, et al. J Transl Med. 2025;23(NA). PMC12102898, F5
Possible Homo sapiens genes, matched automatically to the figure's text: MARCHF3, PARP1, CNOT4, STAT3, JAK2, NDUFA13, CDK4, CDK6, TRIM21, BCLAF1, SPOP, TH, NBR1, TRIM32, TBK1

Caption: Diverse E3 ligases participate in the modulation of multiple signaling pathways via the ubiquitination process, playing crucial roles in either immunological activation or immune evasion through specific mechanisms. For instance, MARCHF3 - PARP1 - dsDNA complex activates the cGAS - STING pathway in dendritic cells, which is essential for initiating innate immune responses. NBR1 - associated activation of STING impacts Th cells, thereby influencing the balance of the adaptive immune response. TRIM32 recruits TBK1, leading to the induction of IFN, which is a key cytokine in antiviral and antitumor immunity. TAB 182 - CNOT4 interaction affects CD8 + T cells, potentially altering their cytotoxic function and tumor - killing ability. Moreover, SPOP - PD - L1/PD − 1 axis causes T - cell exhaustion, a major mechanism of tumor immune evasion. Evidently, numerous T - cell immune regulation processes are intricately associated with PD - L1. Consequently, targeted immunotherapy in combination with anti - PD - L1 treatment has emerged as a promising approach in the clinical management of HCC, offering new prospects for improving patient outcomes
